1-hexanol
organism not stated, Comparative Toxicogenomics Database, MeSH C036260

1-hexanol results in decreased activity of protein:
- GRIA3 (PMID 11429388)
